Biotin biosynthesis in Acinetobacter baumannii (strain ATCC 17978 / DSM 105126 / CIP 53.77 / LMG 1025 / NCDC KC755 / 5377)

Class: Cofactor biosynthesis

Sub-pathway: biotin from 7,8-diaminononanoate
Step 2 of 2: Biotin synthase, gene bioB (A1S_1511), UniProt A3M4U4, EC 2.8.1.6
  (4R,5S)-dethiobiotin + (sulfur carrier)-SH + 2 reduced [2Fe-2S]-[ferredoxin] + 2 S-adenosyl-L-methionine = (sulfur carrier)-H + biotin + 2 5'-deoxyadenosine + 2 L-methionine + 2 oxidized [2Fe-2S]-[ferredoxin] [RHEA:22060]
  Cofactors: [4Fe-4S] cluster, [2Fe-2S] cluster
  Evidence for the pathway: by sequence model
